E3 ubiquitin ligase: TRIM71 (tripartite motif containing 71)
Species: Homo sapiens
Database: UbiBrowser, known E3 ligase substrates
Description: E3 family: RING

Substrates (1):
- LIN28B (lin-28 RNA binding posttranscriptional regulator B): Consistent with the let-7 stimulatory role of TRIM71 via Lin28B polyubiquitination, specific knockdown of TRIM71 led to downregulation of let-7 expression; PMID 24602972
